Automatic matches of the figure's words to Homo sapiens gene names (unchecked): FADD, ATM, ATR, CDC25C, CDC25A, TRA

Caption: Curcumin-induced apoptotic pathway in human.
Paper: Biocurcumin as Radiosensitiser for Cervical Cancer Study (BRACES): A Double-Blind Randomised Placebo-Controlled Trial. Sigit Purbadi, et al. Evid Based Complement Alternat Med. 2020;2020:1986793. PMC7275233, F2
Pathway figure: Curcumin-induced apoptotic pathway in human
